EC 1.3.1.106: cobalt-precorrin-6A reductase (BRENDA)
Reaction: cobalt-precorrin-6B + NAD+ = cobalt-precorrin-6A + NADH + H+
Class: Oxidoreductases > Acting on the CH-CH group of donors > With NAD+ or NADP+ as acceptor
Synonyms: CbiJ
BRENDA pathways: vitamin B12 metabolism
KEGG pathways: Porphyrin metabolism
MetaCyc pathways: cob(II)yrinate a,c-diamide biosynthesis I (early cobalt insertion)

Protein:
- Priestia megaterium, Priestia megaterium DSM 509 [Moore 2013]
- cbiJ (Q977V1); Methanococcus maripaludis, Methanococcus maripaludis JJ [Kim 2005]

Natural substrates and products:
- cobalt-precorrin-6A + NADH + H+ -> cobalt-precorrin-6B + NAD+ (the enzyme catalyses a step in the anaerobic (early cobalt insertion) pathway of adenosylcobalamin biosynthesis); Priestia megaterium, Priestia megaterium DSM 509 [Moore 2013]

Substrates and products:
- cobalt-precorrin-6A + NADH + H+ -> cobalt-precorrin-6B + NAD+ (no activity with NADPH); Priestia megaterium, Priestia megaterium DSM 509 [Moore 2013]

Cofactors:
- NADH (no activity with NADPH); Priestia megaterium [Moore 2013]

Function:
- physiological function (gene deletion yields an auxotroph that requires either cobamide or acetate for good growth); Methanococcus maripaludis [Kim 2005]

Cloning:
- homologously overproduced enzyme; Priestia megaterium [Moore 2013]

Names used:
- CbiJ; Methanococcus maripaludis, Priestia megaterium [Kim 2005, Moore 2013]

References:
[Kim 2005] Kim, W.; Major, T.A.; Whitman, W.B. Role of the precorrin 6-X reductase gene in cobamide biosynthesis in Methanococcus maripaludis (2005), Archaea, 1, 375-384.
[Moore 2013] Moore, S.; Lawrence, A.; Biedendieck, R.; Deery, E.; Frank, S.; Howard, M.; Rigby, S.; Warren, M. Elucidation of the anaerobic pathway for the corrin component of cobalamin (vitamin B12) (2013), Proc. Natl. Acad. Sci. USA, 110, 14906-14911.